Organism: Streptococcus agalactiae serotype V (strain ATCC BAA-611 / 2603 V/R)

Member: Ribitol-5-phosphate cytidylyltransferase, gene tarI (SAG1417), UniProt Q8DYQ7, EC 2.7.7.40
  D-ribitol 5-phosphate + CTP + H(+) = CDP-L-ribitol + diphosphate [RHEA:12456]
  Function: Catalyzes the transfer of the cytidylyl group of CTP to D-ribitol 5-phosphate.
  Evidence for the pathway: by sequence model

Pathway: poly(ribitol phosphate) teichoic acid biosynthesis (cell wall biogenesis) in Streptococcus agalactiae serotype V (strain ATCC BAA-611 / 2603 V/R).
